Zonisamide Predicted Metabolism Pathway new (PW176168)

Organism: Homo sapiens
Category: Metabolic

Summary:
Metabolites of Zonisamide are predicted with biotransformer.

Proteins:
Cytochrome P450 3A4 (CYP3A4, P08684)

Compounds and other labels in the diagram:
Liver; Zonisamide

References:
PMID 35536252